NagQ regulon
Xanthomonas campestris pv. campestris str. ATCC 33913, RegPrecise 3

Biological process: N-acetylglucosamine utilization
Effector: N-acetylglucosamine
Regulator family: GntR/Others
Regulator locus tag: XCC3414
Regulog: NagQ - Xanthomonadales
Regulator type: Transcription factor
Regulation mode: repressor
Size: 5 genes in 1 operons
Method: comparative genomics reconstruction; positions are relative to the first gene's start codon

Regulated operons:
Operon nagQ-nagP-nagR-nagB2-nagA
  Site: TTGGTACTATATTGGACCT at -34 (score 7.5)
  nagQ (XCC3414): Predicted transcriptional regulator of N-Acetylglucosamine utilization, GntR family
  nagP (XCC3413): N-acetyl glucosamine transporter, NagP
  nagR (XCC3412): Transcriptional regulator of N-acetylglucosamine utilization, LacI family
  nagB2 (XCC3411): Glucosamine-6-phosphate deaminase [isomerizing], alternative (EC 3.5.99.6)
  nagA (XCC3410): N-acetylglucosamine-6-phosphate deacetylase (EC 3.5.1.25)
